Relations of Homo sapiens RRAGA in Comparative Toxicogenomics Database, through Pathway Commons

RRAGA is affected by (+)-catechin [PMID 24763279]; Vitamin E [PMID 19244175]; all-trans-retinoic acid [PMID 17045167]; aristolochic acid A [PMID 33212167]; benzo[a]pyrene [PMID 27901495]; cadmium atom [PMID 24376830]; chloropicrin [PMID 26352163]; copper(II) sulfate [PMID 19549813]; cyclophosphamide [PMID 17403535]; disodium selenite [PMID 18175754]; doxorubicin [PMID 29803840]; ozone [PMID 35430440]; phenol [PMID 17547211]; picoxystrobin [PMID 33512557]; resorcinol [PMID 22623647]; rotenone [PMID 33512557]; temozolomide [PMID 31758290]; urethane [PMID 28818685]; valproic acid [PMID 19101580, 25979313].